# S-adenosyl-L-methionine:tricetin 3',5'-O-dimethyltransferase
KEGG reaction R09611

[Equation]
2 S-Adenosyl-L-methionine + Tricetin <=> 2 S-Adenosyl-L-homocysteine + Tricin

[Compounds]
S-Adenosyl-L-methionine (C00019, C15H22N6O5S)
S-Adenosyl-L-homocysteine (C00021, C14H20N6O5S)
Tricetin (C10192, C15H10O7)
Tricin (C10193, C17H14O7)

[Substrate-product pairs]
S-Adenosyl-L-methionine / S-Adenosyl-L-homocysteine (RC00003)
Tricetin / Tricin (RC01558)

[Enzymes]
tricin synthase (EC 2.1.1.175)

[Comment]
two-step reaction (see R09612+R09613)

[Cross-references]
RHEA: 32350
